# beta-Oxidation, peroxisome, VLCFA
KEGG module M00861
Class: Pathway modules > Lipid metabolism > Fatty acid metabolism

[Reaction steps]
Step 1: (6Z,9Z,12Z,15Z,18Z,21Z)-Tetracosahexaenoyl-CoA => (2E,6Z,9Z,12Z,15Z,18Z,21Z)-Tetracosaheptaenoyl-CoA. (6Z,9Z,12Z,15Z,18Z,21Z)-Tetracosahexaenoyl-CoA + Oxygen <=> (2E,6Z,9Z,12Z,15Z,18Z,21Z)-Tetracosaheptaenoyl-CoA + Hydrogen peroxide (R07934, EC 1.3.3.6); catalysed by acyl-CoA oxidase (ACOX1_3, POX1, K00232). Genes: human ACOX1, ACOX3; budding yeast POX1; Arabidopsis ACX3, ACX6, ACX5, AT3G06690, ACX4, ACX1, ACX2.
Step 2: (2E,6Z,9Z,12Z,15Z,18Z,21Z)-Tetracosaheptaenoyl-CoA => (3R,6Z,9Z,12Z,15Z,18Z,21Z)-3-Hydroxytetracosahexaenoyl-CoA. (3R,6Z,9Z,12Z,15Z,18Z,21Z)-3-Hydroxytetracosahexaenoyl-CoA <=> (2E,6Z,9Z,12Z,15Z,18Z,21Z)-Tetracosaheptaenoyl-CoA + H2O (R07935, EC 4.2.1.119); catalysed by (3R)-3-hydroxyacyl-CoA dehydrogenase / 3a,7a,12a-trihydroxy-5b-cholest-24-enoyl-CoA hydratase / enoyl-CoA hydratase 2 (HSD17B4, K12405). Genes: human HSD17B4.
Step 3: (3R,6Z,9Z,12Z,15Z,18Z,21Z)-3-Hydroxytetracosahexaenoyl-CoA => (6Z,9Z,12Z,15Z,18Z,21Z)-3-Oxotetracosahexaenoyl-CoA. (3R,6Z,9Z,12Z,15Z,18Z,21Z)-3-Hydroxytetracosahexaenoyl-CoA + NAD+ <=> (6Z,9Z,12Z,15Z,18Z,21Z)-3-Oxotetracosahexaenoyl-CoA + NADH + H+ (R07936, EC 1.1.1.-); catalysed by (3R)-3-hydroxyacyl-CoA dehydrogenase / 3a,7a,12a-trihydroxy-5b-cholest-24-enoyl-CoA hydratase / enoyl-CoA hydratase 2 (HSD17B4, K12405). Genes: human HSD17B4.
Step 4: (6Z,9Z,12Z,15Z,18Z,21Z)-3-Oxotetracosahexaenoyl-CoA => (4Z,7Z,10Z,13Z,16Z,19Z)-Docosahexaenoyl-CoA. (4Z,7Z,10Z,13Z,16Z,19Z)-Docosahexaenoyl-CoA + Acetyl-CoA <=> CoA + (6Z,9Z,12Z,15Z,18Z,21Z)-3-Oxotetracosahexaenoyl-CoA (R07937, EC 2.3.1.16, 2.3.1.176); catalysed by acetyl-CoA acyltransferase 1 (ACAA1, POT1, K07513), sterol carrier protein 2 (SCP2, SCPX, K08764). Genes: human ACAA1, SCP2; budding yeast POT1; Arabidopsis PKT4, PKT3, KAT5.
Step 5: New starting compound: (6Z,9Z,12Z,15Z,18Z)-Tetracosapentaenoyl-CoA => (2E,6Z,9Z,12Z,15Z,18Z)-Tetracosahexaenoyl-CoA. (6Z,9Z,12Z,15Z,18Z)-Tetracosapentaenoyl-CoA + Oxygen <=> (2E,6Z,9Z,12Z,15Z,18Z)-Tetracosahexaenoyl-CoA + Hydrogen peroxide (R07950, EC 1.3.3.6); catalysed by acyl-CoA oxidase (ACOX1_3, POX1, K00232). Genes: human ACOX1, ACOX3; budding yeast POX1; Arabidopsis ACX3, ACX6, ACX5, AT3G06690, ACX4, ACX1, ACX2.
Step 6: (2E,6Z,9Z,12Z,15Z,18Z)-Tetracosahexaenoyl-CoA => (3R,6Z,9Z,12Z,15Z,18Z)-3-Hydroxytetracosapentaenoyl-CoA. (3R,6Z,9Z,12Z,15Z,18Z)-3-Hydroxytetracosapentaenoyl-CoA <=> (2E,6Z,9Z,12Z,15Z,18Z)-Tetracosahexaenoyl-CoA + H2O (R07951, EC 4.2.1.119); catalysed by (3R)-3-hydroxyacyl-CoA dehydrogenase / 3a,7a,12a-trihydroxy-5b-cholest-24-enoyl-CoA hydratase / enoyl-CoA hydratase 2 (HSD17B4, K12405). Genes: human HSD17B4.
Step 7: (3R,6Z,9Z,12Z,15Z,18Z)-3-Hydroxytetracosapentaenoyl-CoA => (6Z,9Z,12Z,15Z,18Z)-3-Oxotetracosapentaenoyl-CoA. (3R,6Z,9Z,12Z,15Z,18Z)-3-Hydroxytetracosapentaenoyl-CoA + NAD+ <=> (6Z,9Z,12Z,15Z,18Z)-3-Oxotetracosapentaenoyl-CoA + NADH + H+ (R07952, EC 1.1.1.-); catalysed by (3R)-3-hydroxyacyl-CoA dehydrogenase / 3a,7a,12a-trihydroxy-5b-cholest-24-enoyl-CoA hydratase / enoyl-CoA hydratase 2 (HSD17B4, K12405). Genes: human HSD17B4.
Step 8: (6Z,9Z,12Z,15Z,18Z)-3-Oxotetracosapentaenoyl-CoA => (4Z,7Z,10Z,13Z,16Z)-Docosapentaenoyl-CoA. (4Z,7Z,10Z,13Z,16Z)-Docosapentaenoyl-CoA + Acetyl-CoA <=> CoA + (6Z,9Z,12Z,15Z,18Z)-3-Oxotetracosapentaenoyl-CoA (R07953, EC 2.3.1.16, 2.3.1.176); catalysed by acetyl-CoA acyltransferase 1 (ACAA1, POT1, K07513), sterol carrier protein 2 (SCP2, SCPX, K08764). Genes: human ACAA1, SCP2; budding yeast POT1; Arabidopsis PKT4, PKT3, KAT5.

[Required orthologs, block by block]
Step 1: acyl-CoA oxidase (ACOX1_3, POX1, K00232)
Step 2: (3R)-3-hydroxyacyl-CoA dehydrogenase / 3a,7a,12a-trihydroxy-5b-cholest-24-enoyl-CoA hydratase / enoyl-CoA hydratase 2 (HSD17B4, K12405)
Step 3: acetyl-CoA acyltransferase 1 (ACAA1, POT1, K07513) or sterol carrier protein 2 (SCP2, SCPX, K08764)

[Logical definition]
K00232 K12405 (K07513,K08764)

[Pathways]
Biosynthesis of unsaturated fatty acids (map01040)
Metabolic pathways (map01100)
Fatty acid metabolism (map01212)

[Reaction modules]
RM018  Beta oxidation in acyl-CoA degradation

[References]
Ferdinandusse S et al. Identification of the peroxisomal beta-oxidation enzymes involved in the biosynthesis of docosahexaenoic acid. J Lipid Res 42:1987-95 (2001)
Waterham HR et al. Human disorders of peroxisome metabolism and biogenesis. Biochim Biophys Acta 1863:922-33 (2016) doi:10.1016/j.bbamcr.2015.11.015
